Candidate Homo sapiens genes, from OCR of the figure and alias matching: ABCD1, ANXA5, MAPK3, MAPK1, MAPK8, MAPK9, MAPK10, CRK, MAPK14, AIMP2, GRAP2, AHSA1, POLDIP2, MAPK11, MAPK12, MAPK13, CUX1, SART3, PIK3R1, PIK3R2, ARHGEF7, CBFA2T2, PPP1R13B, PPP1R12C, AKT1, AKT2, AKT3, BCL2, CASP1, CASP2, CASP4, CASP5, CASP6, CASP8, CASP9, CASP10, CASP12, CASP14, CASP3, CASP7

Caption: The schematic describing the proposed signal pathway mechanism by which knockdown ANXA5 attenuates Hypertension myocardial apoptosis and cardiac hypertrophy
Paper: Annexin A5 knockdown inhibits cardiomyocyte apoptosis and alleviates cardiac hypertrophy via activating the PI3K/AKT/Bcl-2 signaling pathway. Lina Zhao, et al. Sci Rep. 2024;14(NA). PMC11685421, F8
Pathway figure: Annexin A5 knockdown inhibits cardiomyocyte apoptosis and alleviates cardiac hypertrophy via activating the PI3K/AKT/Bcl-2 signaling pathway
